GGTI 2147
Mus musculus, Comparative Toxicogenomics Database, MeSH C466792

Interactions in context:
- [FTI 277 co-treated with GGTI 2147] results in decreased farnesylation of LMNA protein (PMID 18587406)
- [FTI 277 co-treated with GGTI 2147] results in decreased geranoylation of LMNA protein (PMID 18587406)
